PPIH (Homo sapiens): relations recorded in Comparative Toxicogenomics Database
Pathway Commons computed the links between genes from records about chemicals. Many just mean that two genes share a chemical or a treatment in the cited papers.

PPIH is affected by 2,2',4,4'-Tetrabromodiphenyl ether [PMID 31675489]; 2,3-dimethoxynaphthalene-1,4-dione [PMID 17547211]; 2,4-dibromophenyl 2,4,6-tribromophenyl ether [PMID 31675489]; Arsenic Trioxide [PMID 17547211]; CGP 52608 [PMID 28238834]; Delta(9)-tetrahydrocannabinol [PMID 18454173]; Mercury [PMID 17547211]; Yessotoxin [PMID 30679557]; antimony(0) [PMID 17547211]; benzo[a]pyrene [PMID 27901495]; bis(2-chloroethyl) sulfide [PMID 25102026]; bisphenol A [PMID 21786754, 29275510, 30903817, 31675489]; calcitriol [PMID 21592394]; chromium atom [PMID 17547211]; cobalt dichloride [PMID 19376846]; cyclosporin A [PMID 25562108]; decabromodiphenyl ether [PMID 31675489]; dipotassium bis[mu-tartrato(4-)]diantimonate(2-) trihydrate [PMID 17547211]; doxorubicin [PMID 29803840]; ivermectin [PMID 32959892]; methotrexate [PMID 24449571]; methyl methanesulfonate [PMID 23649840, 26011545]; potassium dichromate [PMID 17547211]; sodium arsenite [PMID 20308225, 28595984, 29361514, 34032870]; sunitinib [PMID 31533062].
PPIH is affected by testosterone [PMID 21592394]; torkinib [PMID 30679557]; troglitazone [PMID 19140230]; valproic acid [PMID 29154799].
PPIH is in a complex with RORA.